1-palmitoyl-2-myristoyl phosphatidate (cpd34855) in ModelSEED biochemistry

formula C33H63O8P, charge -2, mass 618.83; SMILES CCCCCCCCCCCCCCCC(=O)OC[C@H](COP(=O)([O-])[O-])OC(=O)CCCCCCCCCCCCC; InChIKey GLOXZZHEZYKXNV-WJOKGBTCSA-L

Synonyms: (2R)-3-(hexadecanoyloxy)-2-(tetradecanoyloxy)propyl phosphate; 1-hexadecanoyl-2-tetradecanoyl-sn-glycero-3-phosphate; 1-palmitoyl-2-myristoyl-sn-glycero-3-phosphate(2-); 2-myristoyl-1-palmitoyl-sn-glycero-3-phosphate(2-); PA(16:0/14:0)

MetaCyc CPD-18390; ChEBI 72858

Formed in:
- Myristoyl-CoA + 1-Palmitoylglycerol 3-phosphate <=> CoA + 1-palmitoyl-2-myristoyl phosphatidate (rxn42202)
- 1-Palmitoylglycerol 3-phosphate + Myristoyl-ACPs <=> ACP + 1-palmitoyl-2-myristoyl phosphatidate (rxn48034)